EC 2.4.1.379: GDP-Man:alpha-D-Gal-diphosphoundecaprenol alpha-1,3-mannosyltransferase (BRENDA)
Reaction: GDP-alpha-D-mannose + alpha-D-galactosyl-diphospho-ditrans-octacis-undecaprenol = GDP + alpha-D-Man-(1->3)-alpha-D-Gal-PP-Und
Class: Transferases > Glycosyltransferases > Hexosyltransferases
Synonyms: rfbZ, wbaL, wbaZ
MetaCyc pathways: Salmonella enterica serotype O:8 O antigen biosynthesis

Liu, D.; Haase, A.; Lindqvist, L.; Lindberg, A.; Reeves, P. Glycosyl transferases of O-antigen biosynthesis in Salmonella enterica Identification and characterization of transferase genes of groups B, C2, and E1 (1993), J. Bacteriol., 175, 3408-3413 .
Organisms: Salmonella enterica
Substrates and products: GDP-alpha-D-mannose + alpha-D-galactosyl-diphospho-ditrans-octacis-undecaprenol -> GDP + alpha-D-Man-(1->3)-alpha-D-Gal-PP-undecaprenol; group C2 transferase RfbZ can transfer mannose only to Gal-PP1-decaprenol, not to decaprenol phosphate or Man-Gal-PP1-decaprenol
Function: metabolism (the transferases of O antigen synthesis act in sequence in the assembly of a particular repeating unit and cannot function until completion of the previous step)
Names used: rfbZ